A KEGG ortholog group

[Pathways]
- Ubiquitin mediated proteolysis (map04120)

[Functional classification]
- KEGG Orthology (KO) > Brite Hierarchies > Protein families: genetic information processing > Ubiquitin system
- Enzymes > 2. Transferases > 2.3  Acyltransferases > 2.3.2  Aminoacyltransferases > 2.3.2.23  E2 ubiquitin-conjugating enzyme
- Ubiquitin system > Ubiquitin-conjugating enzymes (E2) > Ubiquitin-conjugating enzymes

The ortholog described above: ubiquitin-conjugating enzyme E2 Z
KEGG ortholog K10585
Symbol: UBE2Z
EC: 2.3.2.23

[Genes in model organisms]
- Homo sapiens (human): UBE2Z
- Mus musculus (house mouse): Ube2z
- Rattus norvegicus (rat): Ube2z
- Danio rerio (zebrafish): ube2z

[Cross-references]
- COG: COG5078
- GO: 0061631

[References]
- Jin J et al. Dual E1 activation systems for ubiquitin differentially regulate E2 enzyme charging. Nature 447:1135-8 (2007) doi:10.1038/nature05902
